gluconeogenesis I

Organism: Arabidopsis thaliana
Source: AraCyc 15.0

Reaction steps:
1. (S)-malate + NAD+ <=> H+ + oxaloacetate + NADH (EC 1.1.1.37; MALATE-DEH-RXN)
   enzyme: malate dehydrogenase, encoded by PMDH2 (AT5G09660.4), PMDH1 (AT2G22780.1); located in peroxisome; evidence: computational
   enzyme: malate dehydrogenase, encoded by c-NAD-MDH1 (AT1G04410.1), c-NAD-MDH3 (AT5G56720.1), c-NAD-MDH2 (AT5G43330.1), AT3G53910.1; evidence: computational
   enzyme: malate dehydrogenase, encoded by PMDH1 (AT2G22780.1); located in peroxisome; evidence: computational, experimental, PMID 17376163
   enzyme: malate dehydrogenase (NAD), gene not recorded; evidence: experimental, PMID 9774405. Note: A NAD-MDH activity was detected in chloroplasts purified from either spinach or Arabidopsis [PMID 9774405]. The enzyme activity was not regulated by redox, i.e. incubation with dithiothreitol.
   enzyme: malate dehydrogenase (NAD), encoded by pNAD-MDH (AT3G47520.1); located in chloroplast; evidence: experimental, PMID 9774405. Note: A NAD-MDH activity was detected in chloroplasts purified from either spinach or Arabidopsis [PMID 9774405]. The enzyme activity was not regulated by redox, i.e. incubation with dithiothreitol. A cDNA clone of the Arabidopsis enzyme was isolated.
   enzyme: malate dehydrogenase, encoded by mMDH1 (AT1G53240.1), mMDH2 (AT3G15020.1); located in mitochondrion; evidence: computational
   enzyme: malate dehydrogenase, encoded by mMDH1 (AT1G53240.1); located in mitochondrion; evidence: experimental, PMID 9774405, 20876337
   enzyme: malate dehydrogenase, encoded by cyMDH; Km oxaloacetate 3230 µM, NADH 390 µM; kcat oxaloacetate 2027 /s; evidence: experimental, PMID 15388227. Note: A cDNA of a wheat cytosolic malate dehydrogenase was isolated and expressed in E.coli. The recombinant enzyme was then purified and characterized. The calculated Kcat/Km indicated that the forward reaction (malate oxidation, OAA synthesis) in the cytosol is very low, about 28-fold lower than the reverse reaction (OAA reduction, malate synthesis) [PMID 15388227].  The enzyme activity was NAD+/NADH-specific. No detected activity was observed when either NADP+ or NADPH was added [PMID 15388227].
   enzyme: AT2G22780.1, encoded by PMDH1 (AT2G22780.1); located in peroxisome; evidence: computational
   enzyme: malate dehydrogenase, encoded by mMDH2 (AT3G15020.1); located in mitochondrion; evidence: computational, experimental, PMID 20876337
   enzyme: malate dehydrogenase, encoded by pNAD-MDH (AT3G47520.1); located in chloroplast; evidence: computational, experimental, PMID 9774405
   enzyme: malate dehydrogenase, encoded by PMDH2 (AT5G09660.4); located in peroxisome; evidence: experimental, PMID 17376163, 9774405
   enzyme: malate dehydrogenase, gene not recorded; evidence: experimental, PMID 11773530. Note: When adding malate into purified wheat mitochondria, an efflux of oxaloacetate was observed indicating of malate oxidation by a mitochondrial MDH [PMID 11773530].
   enzyme: malate dehydrogenase (NAD), encoded by cMDH; Km oxaloacetate 421 µM, NADH 37 µM, NAD+ 363 µM, (S)-malate 3710 µM; evidence: experimental, PMID 9721676. Note: Little information on plant cytosolic MDH is known. cDNA of a cytosolic MDH was isolated from alfafa. The cDNA was expressed in E. coli and the recombinant protein purified and assayed [PMID 9721676]. The enzyme specificity constant (Kcat/Km) was calculated for the forward and reverse reactions and indicated a 5-fold higher specificity for malate synthesis. This is different from the wheat cytosolic MDH which was indicated to have a 28-fold higher specificity for malate synthesis [PMID 15388227].
   enzyme: AT3G47520.1, encoded by pNAD-MDH (AT3G47520.1); located in chloroplast; evidence: computational
   enzyme: AT5G09660.4, encoded by PMDH2 (AT5G09660.4); located in peroxisome; evidence: computational
   enzyme: AT3G53910.1, encoded by AT3G53910.1; evidence: computational
   enzyme: malate dehydrogenase, encoded by pNAD-MDH (AT3G47520.1); located in chloroplast; evidence: computational
2. oxaloacetate + ATP => CO2 + phosphoenolpyruvate + ADP (EC 4.1.1.49; PEPCARBOXYKIN-RXN)
   enzyme: phosphoenolpyruvate carboxykinase (ATP), encoded by AT5G65690.2, AT3G04530.1; evidence: computational
   enzyme: phosphoenolpyruvate carboxykinase, encoded by PCK1 (AT4G37870.1); located in cytosol; evidence: experimental, PMID 19807880
3. NAD+ + (S)-malate => NADH + CO2 + pyruvate (EC 1.1.1.38, 1.1.1.39; 1.1.1.39-RXN)
   enzyme: NAD-dependent malate dehydrogenase (decarboxylating), encoded by NAD-ME2 (AT4G00570.1) + NAD-ME1 (AT2G13560.1); activated by acetyl-CoA, succinate, phosphoenolpyruvate, oxaloacetate, fumarate, coenzyme A, fructose 1,6-bisphosphate, 2-oxoglutarate; Km (S)-malate 2700 µM, NAD+ 550 µM; located in mitochondrion; evidence: experimental, PMID 18223148, 20133948
   enzyme: malate dehydrogenase (oxaloacetate-decarboxylating), encoded by AT1G52680.1, AT4G13560.1; evidence: computational
   enzyme: NAD-dependent malate dehydrogenase (decarboxylating), encoded by NAD-ME1 (AT2G13560.1); activated by oxaloacetate, fumarate, 2-oxoglutarate, succinate; Km (S)-malate 3000 µM, NAD+ 500 µM; located in mitochondrion; evidence: experimental, PMID 18223148
   enzyme: NAD-dependent malate dehydrogenase (decarboxylating), encoded by NAD-ME2 (AT4G00570.1); activated by 2-oxoglutarate, phosphoenolpyruvate, acetyl-CoA, fructose 1,6-bisphosphate, coenzyme A; inhibited by pyruvate (uncompetitive), succinate, fumarate, NADH (competitive), CO2; Km (S)-malate 3000 µM, NAD+ 500 µM; evidence: experimental, PMID 18223148, 20528775
4. NADP+ + (S)-malate => NADPH + CO2 + pyruvate (EC 1.1.1.40; MALIC-NADP-RXN)
   enzyme: NADP-malic enzyme, encoded by NADP-ME2 (AT5G11670.1); activated by fumarate, succinate, L-aspartate; inhibited by ATP, oxaloacetate; Km pyruvate 540 µM, (S)-malate 3330 µM, NADP+ 72.1 µM; located in cytosol; evidence: experimental, PMID 16113210, 18288573. Note: For the forward oxidative decarboxylation reaction at pH 7.5, the kcat value is 324.1 +/- 29.2 s^-1 and the kcat / Km is 4.9 μM^-1 s^-1 for NADP+ [PMID 16113210].The kcat / Km is 97.3 mM^-1 s^-1 for (S)-malate [PMID 16113210].  For the reverse pyruvate reductive carboxylation reaction at pH 7.0, the kcat value is 75.0 +/- 3.2 s^-1 and the kcat / Km is 138.9 mM^-1 s^-1 for pyruvate [PMID 18288573].
   enzyme: NADP-malic enzyme, encoded by NADP-ME4 (AT1G79750.1); inhibited by ATP, oxaloacetate, D-glucose 6-phosphate, fumarate; Km pyruvate 10800 µM, (S)-malate 230 µM, NADP+ 10.2 µM; located in chloroplast; evidence: computational, experimental, PMID 16113210, 18288573. Note: For the forward oxidative decarboxylation reaction at pH 7.5, the kcat value is 151.3 +/- 12.1 s^-1 and the kcat / Km is 14.8 μM^-1 s^-1 for NADP+ [PMID 16113210].The kcat / Km is 657.8 mM^-1 s^-1 for (S)-malate [PMID 16113210].  For the reverse pyruvate reductive carboxylation reaction at pH 7.0, the kcat value is 284.1 +/- 12.3 s^-1 and the kcat / Km is 26.3 mM^-1 s^-1 for pyruvate [PMID 18288573].
   enzyme: NADP-malic enzyme, encoded by NADP-ME1 (AT2G19900.1); activated by succinate; inhibited by acetyl-CoA, ATP, fumarate, oxaloacetate; Km pyruvate 16900 µM, (S)-malate 2960 µM, NADP+ 205.1 µM; evidence: experimental, PMID 16113210, 18288573. Note: For the forward oxidative decarboxylation reaction at pH 7.5, the kcat value is 38.7 +/- 3.5 s^-1 and the kcat / Km is 0.19 μM^-1 s^-1 for NADP+ [PMID 16113210].The kcat / Km is 13.0 mM^-1 s^-1 for (S)-malate [PMID 16113210].  For the reverse pyruvate reductive carboxylation reaction at pH 7.0, the kcat value is 16.5 +/- 0.8 s^-1 and the kcat / Km is 0.98 mM^-1 s^-1 for pyruvate [PMID 18288573].
   enzyme: NADP-malic enzyme, encoded by NADP-ME3 (AT5G25880.1); inhibited by D-glucose 6-phosphate, oxaloacetate, ATP, fumarate; Km pyruvate 4920 µM, (S)-malate 830 µM, NADP+ 6.5 µM; located in cytosol; evidence: experimental, PMID 16113210, 18288573. Note: For the forward oxidative decarboxylation reaction at pH 7.5, the kcat value is 268.1 +/- 24.1 s^-1 and the kcat / Km is 41.2 μM^-1 s^-1 for NADP+ [PMID 16113210].The kcat / Km is 323.0 mM^-1 s^-1 for (S)-malate [PMID 16113210].  For the reverse pyruvate reductive carboxylation reaction at pH 7.0, the kcat value is 237.0 +/- 11.1s^-1 and the kcat / Km is 48.2 mM^-1 s^-1 for pyruvate [PMID 18288573].
   enzyme: malate dehydrogenase (oxaloacetate-decarboxylating) (NADP+), encoded by AT5G58330.1; evidence: computational
5. H2O + pyruvate + ATP => 2 H+ + phosphate + phosphoenolpyruvate + AMP (EC 2.7.9.2; PEPSYNTH-RXN)
   no enzyme is linked to this step in the database
   follows step 3
6. phosphoenolpyruvate + H2O <=> 2-phospho-D-glycerate (EC 4.2.1.11; 2PGADEHYDRAT-RXN)
   enzyme: enolase, encoded by AT2G36530.1; evidence: experimental, PMID 12032082
   enzyme: phosphopyruvate hydratase, encoded by AT1G74030.1; located in plastid; evidence: computational, experimental, PMID 19223001
   enzyme: phosphopyruvate hydratase, encoded by AT2G29560.1; evidence: computational
   follows step 2
7. 2-phospho-D-glycerate <=> 3-phospho-D-glycerate (EC 5.4.2.12; 3PGAREARR-RXN)
   enzyme: 2,3-bisphosphoglycerate-independent phosphoglycerate mutase, encoded by AT1G09780.1, AT3G08590.1; evidence: computational
   enzyme: AT3G30841, encoded by AT3G30841.1; evidence: computational
   enzyme: AT4G09520, encoded by AT4G09520.1; evidence: computational
8. 3-phospho-D-glycerate + ATP <=> 1,3-bisphospho-D-glycerate + ADP (EC 2.7.2.3; PHOSGLYPHOS-RXN)
   enzyme: phosphoglycerate kinase, encoded by PGK (AT1G79550.1); evidence: computational, PMID 10520454
   enzyme: phosphoglycerate kinase, encoded by AT3G12780.1, AT1G56190.1; evidence: computational
9. H+ + 1,3-bisphospho-D-glycerate + NADH <=> D-glyceraldehyde 3-phosphate + phosphate + NAD+ (EC 1.2.1.12; GAPOXNPHOSPHN-RXN)
   enzyme: glyceraldehyde-3-phosphate dehydrogenase (phosphorylating), encoded by GapC-2 (AT1G13440.1), CP12-2 (AT3G62410.1); evidence: computational
   enzyme: glyceraldehyde-3-phosphate dehydrogenase (phosphorylating), encoded by GapC-1 (AT3G04120.1); evidence: author statement, PMID 3055302
   enzyme: glyceraldehyde-3-phosphate dehydrogenase, encoded by GapA-1 (AT3G26650.1); located in chloroplast; evidence: author statement, computational, experimental, PMID 16258009, 3055302. Note: The A4-GADPH protein complex has a much lower affinity for NADH, but, this enzymatic activity is not subject to redox-mediated regulation and may potentially play a part in dark metabolism in chloroplasts [PMID 17031544, 4144055].
   enzyme: glyceraldehyde-3-phosphate dehydrogenase (NAD(H)-dependent, encoded by GapA-2 (AT1G12900.1) + GapB (AT1G42970.1), GapA-1 (AT3G26650.1) + GapB (AT1G42970.1); located in chloroplast; evidence: author statement, PMID 17031544. Note: The AB-GADPH protein complex has a much lower affinity for NADH, but, this enzymatic activity is not subject to redox-mediated regulation and may potentially play a part in dark metabolism in chloroplasts [PMID 17031544, 4144055].
   enzyme: glyceraldehyde-3-phosphate dehydrogenase (NAD(H)-dependent), encoded by GapA-2 (AT1G12900.1); located in chloroplast; evidence: author statement, PMID 17031544. Note: The A4-GADPH protein complex has a much lower affinity for NADH, but, this enzymatic activity is not subject to redox-mediated regulation and may potentially play a part in dark metabolism in chloroplasts [PMID 17031544, 4144055].
   enzyme: glyceraldehyde-3-phosphate dehydrogenase, encoded by GapCp-1 (AT1G79530.1), GapCp-2 (AT1G16300.1); located in plastid; evidence: experimental, PMID 19675149
   enzyme: glyceraldehyde 3-phosphate dehydrogenase, encoded by AT1G12900.5; evidence: computational
10. glycerone phosphate <=> D-glyceraldehyde 3-phosphate (EC 5.3.1.1; TRIOSEPISOMERIZATION-RXN)
   enzyme: triose-phosphate isomerase, encoded by AT3G55440.1; inhibited by glutathione disulfide; evidence: experimental, PMID 12881492
   enzyme: triose-phosphate isomerase, encoded by AT2G21170.1; located in chloroplast; evidence: computational, experimental, PMID 20097871
   follows step 11
11. glycerone phosphate + D-glyceraldehyde 3-phosphate <=> fructose 1,6-bisphosphate (EC 4.1.2.13; F16ALDOLASE-RXN)
   enzyme: fructose-bisphosphate aldolase, encoded by AT2G01140.1; located in mitochondrion, chloroplast; evidence: computational, experimental, PMID 15465053
   enzyme: fructose-bisphosphate aldolase, encoded by AT4G26520.1, AT4G26530.1; evidence: author statement, computational, PMID 16797112
   enzyme: fructose-bisphosphate aldolase, encoded by AT2G21330.1, AT4G38970.1; located in chloroplast, chloroplast stroma; evidence: computational
   enzyme: fructose-bisphosphate aldolase, encoded by AT5G03690.1, AT2G36460.1, AT3G52930.1; evidence: computational
   follows step 9
12. fructose 1,6-bisphosphate + H2O => β-D-fructofuranose 6-phosphate + phosphate (EC 3.1.3.11; F16BDEPHOS-RXN)
   enzyme: fructose 1,6-bisphosphatase, encoded by HCEF1 (AT3G54050.1); evidence: curator inference, PMID 15448173
   enzyme: fructose-bisphosphatase, encoded by AT5G64380.1; evidence: computational
   enzyme: fructose-1,6-bisphosphatase, encoded by FINS1 (AT1G43670.1); evidence: experimental, PMID 21253566, 10998187
13. β-D-fructofuranose 6-phosphate <=> D-glucopyranose 6-phosphate (EC 5.3.1.9; PGLUCISOM-RXN)
   enzyme: AT5G42740.1, encoded by AT5G42740.1
   enzyme: glucose-6-phosphate isomerase, encoded by PGI1 (AT4G24620.1); evidence: computational
   enzyme: phosphoglucose isomerase, encoded by PGI1 (AT4G24620.1); evidence: experimental, PMID 10806248

Genes (56): PMDH2, c-NAD-MDH1, PMDH1, c-NAD-MDH3, MDH, mMDH1, cyMDH, c-NAD-MDH2, mMDH2, AT3G53910, cMDH, PCK2, PCK1, PPCK2, NAD-ME2, NAD-ME1, AT1G52680, UNE15, NADP-ME2, NADP-ME4, NADP-ME1, NADP-ME3, AT5G58330, LOS2, ENO1, ENOC, iPGAM1, AT3G30841, iPGAM2, AT4G09520, PGK, PGK1, AT1G56190, GAPC2, GAPC1, GAPA, GAPA-2, GAPB, GAPCP-1, GAPCP-2, CP12-2, TPI, TIM, PDE345, FBA7, FBA1, FBA4, FBA2, FBA6, FBA8, FBA5, HCEF1, AT5G64380, FBP, AT5G42740, PGI1

Identifier: GLUCONEO-PWY
Pathway class: Gluconeogenesis
Evidence: experimental
References: PMID 5335797

Summary:
Gluconeogenesis is the generation of glucose from non-sugar carbon substrates such as pyruvate, (S)-lactate, glycerol, and glucogenic amino acids (primarily L-alanine and L-glutamine). The process is essentially the reversal of the glycolysis pathway. However, two glycolytic enzymes catalyze irreversible reactions. In order to enable the pathway to flow in the direction of glucose production, these reactions are catalyzed by other enzymes (EC 3.1.3.11, fructose-bisphosphatase and EC 2.7.9.2, pyruvate, water dikinase) in the opposite direction.

Enzymes of the gluconeogenic pathway are widely distributed in archaea, bacteria, fungi, plants and animals, and are often considered to be central to the origins of metabolism [PMID 15803666]. Note that this pathway describes gluconeogenesis in plants and microorganisms, the mammalian pathway is described at gluconeogenesis III.

Bacteria use gluconeogenesis to synthesize glucose from non-sugar C2 or C3 compounds or the intermediates of the tricarboxylic acid (TCA) cycle when there sufficient amounts of hexose are not available to them [PMID 9168612, 11815613, 16109965, 20439709].

In photosynthetic organisms, the product of photosynthetic carbon fixation (D-glyceraldehyde 3-phosphate) is transported from the chloroplast into the cytoplasm, where it is transformed to hexose phosphate via gluconeogenesis. In plants, these hexose phosphates are used to synthesize sucrose, as documented in sucrose biosynthesis III.
